DDIT4: pathway-derived functional interactions
Reactome functional interaction network. Organism: Homo sapiens.

- DDIT4 inhibits (-) [inhibition, shared input] TSC2.
- DDIT4 is acted on by [expression control] EP300, NR3C1, SP1.
- DDIT4 is functionally linked, without direction, to [same complex, same reaction, shared input] SFN, YWHAB, YWHAE, YWHAG, YWHAH, YWHAQ, YWHAZ.
- DDIT4 is functionally linked, without direction, to [shared input] TSC1.